Organism: Dictyoglomus turgidum (strain DSM 6724 / Z-1310)

Member: Bifunctional protein FolD, gene folD (Dtur_1636), UniProt B8E335, EC 1.5.1.5, 3.5.4.9
  (6R)-5,10-methylene-5,6,7,8-tetrahydrofolate + NADP(+) = (6R)-5,10-methenyltetrahydrofolate + NADPH [RHEA:22812]
  (6R)-5,10-methenyltetrahydrofolate + H2O = (6R)-10-formyltetrahydrofolate + H(+) [RHEA:23700]
  Function: Catalyzes the oxidation of 5,10-methylenetetrahydrofolate to 5,10-methenyltetrahydrofolate and then the hydrolysis of 5,10-methenyltetrahydrofolate to 10-formyltetrahydrofolate.
  Evidence for the pathway: by sequence model
Member: Serine hydroxymethyltransferase, gene glyA (Dtur_0810), UniProt B8E008, EC 2.1.2.1
  (6R)-5,10-methylene-5,6,7,8-tetrahydrofolate + glycine + H2O = (6S)-5,6,7,8-tetrahydrofolate + L-serine [RHEA:15481]
  Cofactors: pyridoxal 5'-phosphate
  Location: Cytoplasm
  Function: Catalyzes the reversible interconversion of serine and glycine with tetrahydrofolate (THF) serving as the one-carbon carrier. This reaction serves as the major source of one-carbon groups required for the biosynthesis of purines, thymidylate, methionine, and other important biomolecules. Also exhibits THF-independent aldolase activity toward beta-hydroxyamino acids, producing glycine and aldehydes, via a retro-aldol mechanism.
  Evidence for the pathway: by sequence model

Pathway: tetrahydrofolate interconversion (one-carbon metabolism) in Dictyoglomus turgidum (strain DSM 6724 / Z-1310).
